MAPK signaling pathway map of Milk thistle up- and down-regulated genes under drought stress condition
De novo transcriptome analysis and functional annotation of Silybum Marianum L. under drought stress with a focus on Silymarin synthesis and MAPK signaling pathways. Rahele Ghanbari Moheb Seraj, et al. BMC Plant Biol. 2025;25(NA). PMC12392515, F3

MAPK signaling pathway map of Milk thistle up- and down-regulated genes under drought stress condition. The up-regulated genes are in red, the down-regulated genes are in blue, and the genes that were in both up- and down-regulated gene categories are in yellow

Text mining of the figure suggests these Homo sapiens genes: PDF, EBF2, EBF1
